JAK/STAT pathway
JAK/STAT signaling in stem cells and regeneration: from Drosophila to vertebrates. Salvador C. Herrera, et al. Development. 2019 Jan 15;146(2):dev167643. PMC6361132, Fig. 1

The JAK/STAT pathway. (A) The mammalian JAK/STAT pathway. An extracellular ligand (yellow) binds to a transmembrane cytokine receptor (green), which lacks intrinsic kinase activity and instead constitutively associates with JAKs (gray). Ligand binding to receptors causes a conformational switch, leading to JAK activation by trans-phosphorylation. The activated JAKs (pink) then phosphorylate the receptor on tyrosine residues in the cytoplasmic domain. Inactive STAT dimers (purple) are recruited to the receptor at those phospho-tyrosine sites and are phosphorylated by activated JAKs. The phosphorylated STAT (pSTAT) dimers (blue) assume an activated dimer conformation, translocate to the nucleus, bind specific DNA sequences in target genes [consensus TTC(N)2–4GAA] and alter gene expression. SOCS genes, which are targets of the JAK/STAT pathway, encode inhibitory proteins (black) that promote degradation of the cytokine receptor and JAKs, thereby providing a negative-feedback loop. Tyrosine phosphorylation events are indicated by orange halos. (B) The Drosophila JAK/STAT pathway consists of three Upd ligands, Upd, Upd2 and Upd3 (referred to here collectively as Upd), one receptor called Dome, one JAK called Hop, and one STAT, termed Stat92E. Socs36E is a Stat92E target gene that encodes a negative regulator of pathway activity.

Automatic matches of the figure's words to Homo sapiens gene names (unchecked): CISH, STAT1, STAT2, JAK1, JAK2, JAK3, STAT6, TYK2, STAT5B, STAT5A, STAT4, GAA, STAT3
